Data on one enzyme class from the literature (BRENDA)
Reaction: 4-methyl-5-nitrocatechol + NAD(P)H + H+ + O2 = 2-hydroxy-5-methylquinone + nitrite + NAD(P)+ + H2O
Natural substrates and products in Burkholderia sp.: 4-methyl-5-nitrocatechol + O2 + NADPH + H+ -> 2-hydroxy-5-methylquinone + nitrite + H2O + NADP+ [Leungsakul 2006]
Substrates and products in Burkholderia sp.: 3-methyl-4-nitrophenol + O2 + NADPH + H+ -> 2-methyl-4-benzoquinone + nitrite + H2O + NADP+ (low activity with the wild-type enzyme, higher activity with enzyme mutant M22L/L380I) [Leungsakul 2006]; 4-nitrophenol + O2 + NADPH + H+ -> 4-benzoquinone + nitrite + H2O + NADP+ (low activity with the wild-type enzyme, higher activity with enzyme mutant M22L/L380I) [Leungsakul 2006]; 5-nitrocatechol + O2 + NADPH + H+ -> 2-hydroxyquinone + nitrite + H2O + NADP+ [Leungsakul 2006]; the enzyme DntB has a very narrow substrate range [Leungsakul 2006]; 4-methyl-5-nitrocatechol + O2 + NADPH + H+ -> 2-hydroxy-5-methylquinone + nitrite + H2O + NADP+ (the enzyme is highly specific for 4-methyl-5-nitrocatechol) [Haigler 1996]; 4-nitrophenol + O2 + NADPH + H+ -> 4-benzoquinone + nitrite + H2O + NADP+ (58% of the activity with 4-methyl-5-nitrocatechol) [Haigler 1996]; the enzyme has a narrow substrate specificity. 3-Methyl-4-nitrophenol, 3-methyl-4-nitrocatechol, 4-nitrophenol, 3-nitrophenol, and 4-chlorocatechol are no substrates [Haigler 1996]
Cofactors in Burkholderia sp.: FAD (enzyme DntB is a flavoprotein) [Leungsakul 2006]; NADPH [Leungsakul 2006]; FAD (the purified enzyme contains 1 mol of FAD per mol of protein) [Haigler 1996]; NADH (the enzyme uses either NADH or NADPH as electron donors, and NADPH is the preferred cofactor) [Haigler 1996]; NADPH (the enzyme uses either NADH or NADPH as electron donors, and NADPH is the preferred cofactor) [Haigler 1996]
Inhibitors (-) in Burkholderia sp.: 4-nitrophenol (inhibitory at concentrations above 1 mM) [Leungsakul 2006]
KM in Burkholderia sp.: Michaelis-Menten kinetics [Leungsakul 2006]; 0.1 mM for 4-nitrophenol (mutant M22L/L380I, pH 8.0, 37°C) [Leungsakul 2006]; 0.35 mM for 4-nitrophenol (wild-type enzyme, pH 8.0, 37°C) [Leungsakul 2006]
kcat in Burkholderia sp.: 0.014 s-1 for 4-nitrophenol (wild-type enzyme, pH 8.0, 37°C) [Leungsakul 2006]; 0.015 s-1 for 4-nitrophenol (mutant M22L/L380I, pH 8.0, 37°C) [Leungsakul 2006]
kcat/KM in Burkholderia sp.: 0.04 mM-1 s-1 for 4-nitrophenol (wild-type enzyme, pH 8.0, 37°C) [Leungsakul 2006]; 0.45 mM-1 s-1 for 4-nitrophenol (mutant M22L/L380I, pH 8.0, 37°C) [Leungsakul 2006]
Function in Burkholderia sp.: metabolism (4-methyl-5-nitrocatechol monooxygenase catalyzes the second step of 2,4-dinitrotoluene degradation by converting 4-methyl-5-nitrocatechol to 2-hydroxy-5-methylquinone with the concomitant removal of the nitro group) [Leungsakul 2006]; evolution (enzyme DntB contains the highly conserved ADP and flavin adenine dinucleotide (FAD) binding motifs characteristic of flavoprotein hydroxylases) [Haigler 1996]
Variants in Burkholderia sp.: L380I (site-directed mutagenesis, the mutant shows unaltered activity with 4-nitrophenol compared to the wild-type enzyme) [Leungsakul 2006]; M22L (site-directed mutagenesis, the mutant shows slightly reduced activity with 4-nitrophenol compared to the wild-type enzyme) [Leungsakul 2006]; M22L/L380I (error-prone PCR, protein engineering for nitrite removal, the mutant enzyme accepts two addtional substrates 4-nitrophenol and 3-methyl-4-nitrophenol. With 4-nitrophenol, the initial rate of the mutant M22L/L380I enzyme is 10fold higher than that of the wild-type enzyme, the catalytic efficiency for 4-nitrophenol degradation is 11fold higher, and with 3-methyl-4-nitrophenol, the initial rate is 4fold higher compared to the wild-type enzyme) [Leungsakul 2006]; M22L/L380M (simultaneous saturation mutagenesis, the mutant shows slightly reduced activity with 4-nitrophenol compared to the wild-type enzyme) [Leungsakul 2006]; M22S/L380V (simultaneous saturation mutagenesis, the mutant shows 20% enhanced degradation of 4-nitrophenol compared to mutant M22L/L380I) [Leungsakul 2006]
Subunits in Burkholderia sp.: monomer (1 * 60200, SDS-PAGE) [Haigler 1996]
Molecular weight in Burkholderia sp.: 60200 Da (1 * 60200, SDS-PAGE) [Haigler 1996]; 65000 Da (gel filtration) [Haigler 1996]
pH optimum in Burkholderia sp.: 8 (assay at) [Leungsakul 2006]
Temperature optimum in Burkholderia sp.: 37 °C (assay at) [Leungsakul 2006]
Cloning in Burkholderia sp.: gene dntB, recombinant expression of His-tagged wild-type and mutant enzymes in Escherichia coli strain BL21(DE3), subcloning in Escherichia coli strain TG1 [Leungsakul 2006]; gene dntB, sequence comparisons [Haigler 1996]
Purification in Burkholderia sp.: recombinant His-tagged wild-type and mutant enzymes from Escherichia coli strain BL21(DE3) by nickel affinity chromatography and dialysis [Leungsakul 2006]; native enzme to homogeneity from strain DNT by anion exchange chromatography and gel filtration [Haigler 1996]
Natural substrates and products in Burkholderia sp. DNT: 4-methyl-5-nitrocatechol + O2 + NADPH + H+ -> 2-hydroxy-5-methylquinone + nitrite + H2O + NADP+ [Leungsakul 2006]
Substrates and products in Burkholderia sp. DNT: 3-methyl-4-nitrophenol + O2 + NADPH + H+ -> 2-methyl-4-benzoquinone + nitrite + H2O + NADP+ (low activity with the wild-type enzyme, higher activity with enzyme mutant M22L/L380I) [Leungsakul 2006]; 4-nitrophenol + O2 + NADPH + H+ -> 4-benzoquinone + nitrite + H2O + NADP+ (low activity with the wild-type enzyme, higher activity with enzyme mutant M22L/L380I) [Leungsakul 2006]; 5-nitrocatechol + O2 + NADPH + H+ -> 2-hydroxyquinone + nitrite + H2O + NADP+ [Leungsakul 2006]; the enzyme DntB has a very narrow substrate range [Leungsakul 2006]
Reaction and mechanism in Pseudomonas sp.: 4-methyl-5-nitrocatechol + NAD(P)H + H+ + O2 = 2-hydroxy-5-methylquinone + nitrite + NAD(P)+ + H2O (mechanism of removal of the nitro group from 4-methyl-5-nitrocatechol and subsequent reactions leading to ring fission, overview) [Haigler 1994]
Natural substrates and products in Pseudomonas sp.: 4-methyl-5-nitrocatechol + O2 + NADPH + H+ -> 2-hydroxy-5-methylquinone + nitrite + H2O + NADP+ [Haigler 1994]
Cofactors in Pseudomonas sp.: NADPH [Haigler 1994]
Specific activity in Pseudomonas sp.: 0.03 µmol/min/mg (strain DNT grown on yeast extract, pH and temperature not specified in the publication) [Haigler 1994]
Substrates and products in Burkholderia sp. RASC: 4-methyl-5-nitrocatechol + O2 + NADPH + H+ -> 2-hydroxy-5-methylquinone + nitrite + H2O + NADP+ (the enzyme is highly specific for 4-methyl-5-nitrocatechol) [Haigler 1996]; 4-nitrophenol + O2 + NADPH + H+ -> 4-benzoquinone + nitrite + H2O + NADP+ (58% of the activity with 4-methyl-5-nitrocatechol) [Haigler 1996]; the enzyme has a narrow substrate specificity. 3-Methyl-4-nitrophenol, 3-methyl-4-nitrocatechol, 4-nitrophenol, 3-nitrophenol, and 4-chlorocatechol are no substrates [Haigler 1996]
Natural substrates and products in Pseudomonas sp. DNT: 4-methyl-5-nitrocatechol + O2 + NADPH + H+ -> 2-hydroxy-5-methylquinone + nitrite + H2O + NADP+ [Haigler 1994]

Enzyme: EC 1.14.13.210: 4-methyl-5-nitrocatechol 5-monooxygenase.
Class: Oxidoreductases > Acting on paired donors, with incorporation or reduction of molecular oxygen > With NADH or NADPH as one donor, and incorporation of one atom of oxygen into the other donor
Synonyms: 4-methyl-5-nitrocatechol monooxygenase, 4-methyl-5-nitrocatechol oxygenase, 4M5NC monooxygenase, dntB, MNC, MNC monooxygenase, MNC oxygenase
MetaCyc pathways: 2,4-dinitrotoluene degradation; 4-nitrophenol degradation I; 4-nitrophenol degradation II
KEGG pathways: Aminobenzoate degradation; Microbial metabolism in diverse environments; Nitrotoluene degradation
Protein in Burkholderia sp.: dntB (Q2PWU9) (gene dntB) [Leungsakul 2006]; dntB (P71029) (gene dntB) [Haigler 1996]
Names used in Burkholderia sp.: 4-methyl-5-nitrocatechol monooxygenase [Leungsakul 2006]; 4M5NC monooxygenase [Leungsakul 2006]; dntB [Leungsakul 2006, Haigler 1996]; 4-methyl-5-nitrocatechol oxygenase [Haigler 1996]; MNC [Haigler 1996]; MNC monooxygenase [Haigler 1996]
Protein in Burkholderia sp. DNT: dntB (Q2PWU9) (gene dntB) [Leungsakul 2006]
Protein in Pseudomonas sp.: studied in [Haigler 1994]
Names used in Pseudomonas sp.: MNC oxygenase [Haigler 1994]
Protein in Burkholderia sp. RASC: dntB (P71029) (gene dntB) [Haigler 1996]
Protein in Pseudomonas sp. DNT: studied in [Haigler 1994]

References:
[Leungsakul 2006] Leungsakul, T.; Johnson, G.R.; Wood, T.K. Protein engineering of the 4-methyl-5-nitrocatechol monooxygenase from Burkholderia sp. strain DNT for enhanced degradation of nitroaromatics (2006), Appl. Environ. Microbiol., 72, 3933-3939.
[Haigler 1994] Haigler, B.E.; Nishino, S.F.; Spain, J.C. Biodegradation of 4-methyl-5-nitrocatechol by Pseudomonas sp. strain DNT (1994), J. Bacteriol., 176, 3433-3437.
[Haigler 1996] Haigler, B.E.; Suen, W.C.; Spain, J.C. Purification and sequence analysis of 4-methyl-5-nitrocatechol oxygenase from Burkholderia sp. strain DNT (1996), J. Bacteriol., 178, 6019-6024.